chaetodepsipeptin A biosynthetic gene cluster (FunBGCs FBGC00515)

Organism: Chaetomium mollipilium NBRC 9108
Core enzymes: HR-PKS, NRPS

Genes, in cluster order
- cmlpD (BDH43854.1; 3449 aa, -): nonribosomal peptide synthetase CmlpD
- cmlpC (BDH43855.1; 480 aa, -): thioesterase CmlpC
- cmlpA (BDH43856.1; 2553 aa, +): polyketide synthase CmlpA
- cmlpB (BDH43857.1; 571 aa, -): CoA ligase CmlpB

References: PMID 35543719, doi:10.1021/acs.orglett.2c01172